# Tombusviridae capsid protein
KEGG ortholog K27053
Symbol: ORF2

Functional classification
- KEGG Orthology (KO) > Brite Hierarchies > Viral protein families > Viral proteins
- Viral proteins > +ssRNA viruses > Tombusviridae

References
- Rochon DM and Tremaine JH. Complete nucleotide sequence of the cucumber necrosis virus genome. Virology 169:251-9 (1989) PMID:2705296
- Reade R et al. A highly basic KGKKGK sequence in the RNA-binding domain of the Cucumber necrosis virus coat protein is associated with encapsidation of full-length CNV RNA during  infection. Virology 403:181-8 (2010) doi:10.1016/j.virol.2010.03.045
